Tetradecanoylphorbol Acetate (part 1 of 2)
Rattus norvegicus, Comparative Toxicogenomics Database, MeSH D013755

Tetradecanoylphorbol Acetate results in increased expression of mRNA:
- A2m, Fga, Fgb, Fgg (PMID 2440878)
- Cga, Fshb, Lhb, Prl (PMID 21467749)
- Egr1, Fos, Jun (PMID 10693946)
- Hsd11b1, Nr3c1, Nr3c2 (PMID 16533503)
- Adra1a, Adra1d (PMID 7900855)
- Btg2, Nr4a1 (PMID 2005087)
- Atp1b1 (PMID 11204457)
- Bnip3l (PMID 16291751)
- Cav3 (PMID 15725944)
- Cd36 (PMID 16407258)
- Egfr (PMID 10516208)
- Gabra4 (PMID 16091474)
- Nppa (PMID 11470465)
- Penk (PMID 11113530)
- Ppara (PMID 11701232)
- Serpine1 (PMID 12409145)
- Sod2 (PMID 7564102)
- Th (PMID 18992715)
- Trpc3 (PMID 19244478)
- Vdr (PMID 20006981)

Tetradecanoylphorbol Acetate results in increased activity of protein:
- Aco1, Ireb2 (PMID 10889193)
- Mapk1, Mapk3 (PMID 8616849)
- Nfkb1, Rela (PMID 17984113)
- Pld1, Pld2 (PMID 15067002)
- Atp2a2 (PMID 17003265)
- Dio3 (PMID 18420745)
- Hsd11b1 (PMID 16533503)
- Otc (PMID 3097147)
- Slc1a1 (PMID 17382927)
- Trpv1 (PMID 11140687)

Tetradecanoylphorbol Acetate results in increased expression of protein:
- Fos, Fosb, Fosl1, Junb (PMID 11113530)
- Il1b, Tnf (PMID 17071120)
- Cd36 (PMID 16407258)
- Hspb1 (PMID 10839933)
- Kpnb1 (PMID 16365892)
- Nppa (PMID 23939492)
- Ntf3 (PMID 19854260)
- Ptgs2 (PMID 11458457)
- Tnfrsf4 (PMID 9766631)

Tetradecanoylphorbol Acetate results in increased phosphorylation of protein:
- Gsk3a, Gsk3b (PMID 17993264)
- Mapk1, Mapk3 (PMID 14975926)
- Coro1b (PMID 16027158)
- Gja1 (PMID 10973802)
- Jun (PMID 12169099)
- Ptafr (PMID 11297424)
- Tp53 (PMID 8076368)
- Tsc2 (PMID 15757502)

Tetradecanoylphorbol Acetate results in decreased expression of mRNA:
- Adm (PMID 11470465)
- Atp2a2 (PMID 19244478)
- Cyp7b1 (PMID 12029625)
- Eln (PMID 8997264)
- Gja1 (PMID 8068183)
- Kcnip2 (PMID 16385079)
- Vegfa (PMID 12590138)

Tetradecanoylphorbol Acetate results in decreased expression of protein:
- Prkca, Prkce (PMID 12590138)
- Slc1a5, Slc38a3 (PMID 21812036)
- Atp2a2 (PMID 19244478)
- Gjb2 (PMID 8068183)
- Npy (PMID 19912776)

Tetradecanoylphorbol Acetate results in increased secretion of protein:
- Sftpb, Sftpc (PMID 11704537)
- Gast (PMID 19208342)
- Mmp9 (PMID 17114644)
- Pthlh (PMID 7946399)

Tetradecanoylphorbol Acetate affects the localization of protein:
- Gja1 (PMID 8020150)
- Prkca (PMID 12720544)
- Prkcd (PMID 12755590)
- Prkcg (PMID 14975926)

Tetradecanoylphorbol Acetate results in decreased activity of protein:
- Cyp7b1 (PMID 12029625)
- Glra1 (PMID 7752562)
- Slc19a1 (PMID 17482559)

Tetradecanoylphorbol Acetate results in increased phosphorylation of protein alternative form:
- Ptger3 (PMID 15937517)
- Shc1 (PMID 19168439)

Interactions in context:
- Tetradecanoylphorbol Acetate inhibits the reaction [Carbamazepine results in increased expression of ABCC1 protein] (PMID 18473823)
- Tetradecanoylphorbol Acetate inhibits the reaction [Phenobarbital results in increased expression of ABCC1 protein] (PMID 18473823)
- Tetradecanoylphorbol Acetate inhibits the reaction [Phenytoin results in increased expression of ABCC1 protein] (PMID 18473823)
- Tetradecanoylphorbol Acetate inhibits the reaction [Carbamazepine results in increased expression of ABCC2 protein] (PMID 18473823)
- Tetradecanoylphorbol Acetate inhibits the reaction [Phenobarbital results in increased expression of ABCC2 protein] (PMID 18473823)
- Tetradecanoylphorbol Acetate inhibits the reaction [Phenytoin results in increased expression of ABCC2 protein] (PMID 18473823)
- 2-(2-amino-3-methoxyphenyl)-4H-1-benzopyran-4-one inhibits the reaction [Tetradecanoylphorbol Acetate results in increased activity of ACO1 protein] (PMID 10889193)
- Okadaic Acid promotes the reaction [Tetradecanoylphorbol Acetate results in increased activity of ACO1 protein] (PMID 10889193)
- pervanadate promotes the reaction [Tetradecanoylphorbol Acetate results in increased activity of ACO1 protein] (PMID 10889193)
- Ro 32-0432 inhibits the reaction [Tetradecanoylphorbol Acetate inhibits the reaction [CORO1B protein binds to ARPC2 protein]] (PMID 16027158)
- Tetradecanoylphorbol Acetate inhibits the reaction [CORO1B protein binds to ARPC2 protein] (PMID 16027158)
- Tetradecanoylphorbol Acetate inhibits the reaction [Thapsigargin results in increased expression of ATP2A2 mRNA] (PMID 19244478)
- Tetradecanoylphorbol Acetate inhibits the reaction [[lead acetate results in increased abundance of Lead] which results in increased expression of BAX protein] (PMID 36925031)
- Tetradecanoylphorbol Acetate inhibits the reaction [[lead acetate results in increased abundance of Lead] which results in decreased expression of BCL2 protein] (PMID 36925031)
- Plicamycin inhibits the reaction [Tetradecanoylphorbol Acetate results in increased expression of BNIP3L mRNA] (PMID 16291751)
- Tetradecanoylphorbol Acetate inhibits the reaction [Carbachol results in increased expression of BTG2 mRNA] (PMID 2005087)
- 8-Bromo Cyclic Adenosine Monophosphate inhibits the reaction [Tetradecanoylphorbol Acetate inhibits the reaction [CGB3 protein results in increased chemical synthesis of Testosterone]] (PMID 2153673)
- Sphingosine inhibits the reaction [Tetradecanoylphorbol Acetate inhibits the reaction [CGB3 protein results in increased chemical synthesis of Cyclic AMP]] (PMID 2153673)
- Staurosporine inhibits the reaction [Tetradecanoylphorbol Acetate inhibits the reaction [CGB3 protein results in increased chemical synthesis of Cyclic AMP]] (PMID 2153673)
- Tetradecanoylphorbol Acetate inhibits the reaction [CGB3 protein results in increased chemical synthesis of Cyclic AMP] (PMID 2153673)
- Tetradecanoylphorbol Acetate inhibits the reaction [CGB3 protein results in increased chemical synthesis of Testosterone] (PMID 2153673)
- Tetradecanoylphorbol Acetate inhibits the reaction [[Cholera Toxin co-treated with CGB3 protein] results in increased chemical synthesis of Cyclic AMP] (PMID 2153673)
- Tetradecanoylphorbol Acetate inhibits the reaction [[Cholera Toxin co-treated with CGB3 protein] results in increased chemical synthesis of Testosterone] (PMID 2153673)
- Tetradecanoylphorbol Acetate inhibits the reaction [[Colforsin co-treated with CGB3 protein] results in increased chemical synthesis of Cyclic AMP] (PMID 2153673)
- Tetradecanoylphorbol Acetate inhibits the reaction [[Colforsin co-treated with CGB3 protein] results in increased chemical synthesis of Testosterone] (PMID 2153673)
- Ro 32-0432 inhibits the reaction [Tetradecanoylphorbol Acetate results in increased phosphorylation of CORO1B protein] (PMID 16027158)
- CRP protein inhibits the reaction [Tetradecanoylphorbol Acetate results in increased abundance of Superoxides] (PMID 9767445)
- Hydrogen Peroxide promotes the reaction [Tetradecanoylphorbol Acetate results in increased activity of DIO3 protein] (PMID 18420745)
- bisindolylmaleimide I inhibits the reaction [Tetradecanoylphorbol Acetate results in increased secretion of EGF protein] (PMID 12947092)
- Phenanthrolines inhibits the reaction [Tetradecanoylphorbol Acetate results in increased cleavage of and results in increased secretion of EGF protein] (PMID 12947092)
- Ro 31-8220 inhibits the reaction [Tetradecanoylphorbol Acetate results in increased secretion of EGF protein] (PMID 12947092)
- TAPI-2 inhibits the reaction [Tetradecanoylphorbol Acetate results in increased secretion of EGF protein] (PMID 12947092)
- Tetradecanoylphorbol Acetate results in increased cleavage of and results in increased secretion of EGF protein (PMID 12947092)
- Zinc inhibits the reaction [Phenanthrolines inhibits the reaction [Tetradecanoylphorbol Acetate results in increased cleavage of and results in increased secretion of EGF protein]] (PMID 12947092)
- Tetradecanoylphorbol Acetate inhibits the reaction [Carbachol results in increased expression of EGR1 mRNA] (PMID 2005087)
- Tetradecanoylphorbol Acetate promotes the reaction [EGR1 protein binds to FGF2 promoter] (PMID 10779383)
- Tetradecanoylphorbol Acetate promotes the reaction [EGR3 protein binds to GABRA4 promoter] (PMID 16091474)
- [Okadaic Acid co-treated with Tetradecanoylphorbol Acetate] results in decreased expression of ELN mRNA (PMID 8997264)
- Tetradecanoylphorbol Acetate inhibits the reaction [Dinoprost affects the localization of FGF2 protein] (PMID 15654655)
- Tetradecanoylphorbol Acetate inhibits the reaction [Dinoprost affects the localization of FGFR2 protein] (PMID 15654655)
- 1,2-bis(2-aminophenoxy)ethane-N,N,N',N'-tetraacetic acid inhibits the reaction [Tetradecanoylphorbol Acetate results in increased expression of FOS mRNA] (PMID 9650640)
- bisindolylmaleimide I inhibits the reaction [Tetradecanoylphorbol Acetate results in increased expression of FOS mRNA] (PMID 11687581)
- Phorbol 12,13-Dibutyrate inhibits the reaction [Tetradecanoylphorbol Acetate results in increased expression of FOS mRNA] (PMID 9242432)
- Tetradecanoylphorbol Acetate inhibits the reaction [PDGFB protein results in increased expression of FOS mRNA] (PMID 9650640)
- Tetradecanoylphorbol Acetate inhibits the reaction [Tetradecanoylphorbol Acetate results in increased expression of FOS mRNA] (PMID 11687581)
- Tetradecanoylphorbol Acetate promotes the reaction [Norepinephrine results in increased expression of FOS mRNA] (PMID 19225867)
- Dexamethasone inhibits the reaction [Tetradecanoylphorbol Acetate results in increased expression of FOSL1 protein] (PMID 11113530)
- 2-(2-amino-3-methoxyphenyl)-4H-1-benzopyran-4-one inhibits the reaction [Tetradecanoylphorbol Acetate results in increased phosphorylation of GJA1 protein] (PMID 11532878)
- benzyloxycarbonylleucyl-leucyl-leucine aldehyde inhibits the reaction [Tetradecanoylphorbol Acetate results in increased phosphorylation of GJA1 protein] (PMID 15685554)
- bisindolylmaleimide I inhibits the reaction [Tetradecanoylphorbol Acetate results in increased phosphorylation of and results in increased degradation of GJA1 protein] (PMID 15685554)
- Resveratrol inhibits the reaction [Tetradecanoylphorbol Acetate results in increased phosphorylation of GJA1 protein] (PMID 10973802)
- Tetradecanoylphorbol Acetate inhibits the reaction [[lead acetate results in increased abundance of Lead] which results in decreased expression of and results in decreased phosphorylation of GJA1 protein] (PMID 36925031)
- Tetradecanoylphorbol Acetate results in increased expression of and results in increased phosphorylation of GJA1 protein (PMID 8285856)
- Tetradecanoylphorbol Acetate results in increased phosphorylation of and results in decreased activity of GJA1 protein (PMID 20510257)
- Tetradecanoylphorbol Acetate results in increased phosphorylation of and results in increased degradation of GJA1 protein (PMID 15685554)
- U 0126 inhibits the reaction [Tetradecanoylphorbol Acetate results in increased phosphorylation of GSK3A protein] (PMID 17993264)
- U 0126 inhibits the reaction [Tetradecanoylphorbol Acetate results in increased phosphorylation of GSK3B protein] (PMID 17993264)
- Pentobarbital inhibits the reaction [Tetradecanoylphorbol Acetate results in increased expression of HSPB1 protein] (PMID 10839933)
- benzamide inhibits the reaction [[Ionomycin co-treated with Tetradecanoylphorbol Acetate] results in increased expression of IFNG mRNA] (PMID 12411406)
- [Ionomycin co-treated with Tetradecanoylphorbol Acetate] results in increased expression of IFNG mRNA (PMID 12411406)
- phenanthridone inhibits the reaction [[Ionomycin co-treated with Tetradecanoylphorbol Acetate] results in increased expression of IFNG mRNA] (PMID 12411406)
- [Tetradecanoylphorbol Acetate co-treated with Ionomycin] results in increased expression of IL10 mRNA (PMID 12884291)
- Acetylcysteine inhibits the reaction [Tetradecanoylphorbol Acetate results in increased expression of IL1B protein] (PMID 17071120)
- benzamide inhibits the reaction [[Ionomycin co-treated with Tetradecanoylphorbol Acetate] results in increased expression of IL2 mRNA] (PMID 12411406)
- [Ionomycin co-treated with Tetradecanoylphorbol Acetate] results in increased expression of IL2 mRNA (PMID 12411406)
- phenanthridone inhibits the reaction [[Ionomycin co-treated with Tetradecanoylphorbol Acetate] results in increased expression of IL2 mRNA] (PMID 12411406)
- [Ionomycin co-treated with Tetradecanoylphorbol Acetate] results in increased expression of IL2RA protein (PMID 9766631)
- Staurosporine inhibits the reaction [Tetradecanoylphorbol Acetate promotes the reaction [IL4 protein results in increased expression of TNFRSF4 protein]] (PMID 9766631)
- [Tetradecanoylphorbol Acetate co-treated with Ionomycin] results in increased expression of IL4 mRNA (PMID 12884291)
- Tetradecanoylphorbol Acetate promotes the reaction [IL4 protein results in increased expression of TNFRSF4 protein] (PMID 9766631)
- [Tetradecanoylphorbol Acetate co-treated with Ionomycin] results in increased expression of IL5 mRNA (PMID 12884291)
- [Tetradecanoylphorbol Acetate co-treated with Ionomycin] results in increased expression of IL6 mRNA (PMID 12884291)
- Tetradecanoylphorbol Acetate inhibits the reaction [Resveratrol inhibits the reaction [Glucose results in increased secretion of INS1 protein]] (PMID 17069794)
- Tetradecanoylphorbol Acetate promotes the reaction [Glucose results in increased secretion of INS1 protein] (PMID 10221768)
- 2-(2-amino-3-methoxyphenyl)-4H-1-benzopyran-4-one inhibits the reaction [Tetradecanoylphorbol Acetate results in increased activity of IREB2 protein] (PMID 10889193)
- Okadaic Acid promotes the reaction [Tetradecanoylphorbol Acetate results in increased activity of IREB2 protein] (PMID 10889193)
- pervanadate promotes the reaction [Tetradecanoylphorbol Acetate results in increased activity of IREB2 protein] (PMID 10889193)
- TRH protein inhibits the reaction [Tetradecanoylphorbol Acetate results in increased activity of IREB2 protein] (PMID 10889193)
- 2-(2-amino-3-methoxyphenyl)-4H-1-benzopyran-4-one inhibits the reaction [Tetradecanoylphorbol Acetate results in increased expression of JUN mRNA] (PMID 12169099)
- bisindolylmaleimide I inhibits the reaction [Tetradecanoylphorbol Acetate results in increased expression of JUN mRNA] (PMID 12169099)
- Phorbol 12,13-Dibutyrate inhibits the reaction [Tetradecanoylphorbol Acetate results in increased expression of JUN mRNA] (PMID 9242432)
- Tetradecanoylphorbol Acetate promotes the reaction [Norepinephrine results in increased expression of JUN mRNA] (PMID 19225867)
- U 0126 inhibits the reaction [Tetradecanoylphorbol Acetate results in increased expression of JUN mRNA] (PMID 12169099)
- bisindolylmaleimide I inhibits the reaction [Tetradecanoylphorbol Acetate results in decreased expression of KCNIP2 mRNA] (PMID 16385079)
- Tetradecanoylphorbol Acetate inhibits the reaction [KCNJ4 protein results in decreased susceptibility to Rotenone] (PMID 18619942)
- Tetrachlorodibenzodioxin inhibits the reaction [Tetradecanoylphorbol Acetate results in increased expression of LHB mRNA] (PMID 21467749)
- Tetradecanoylphorbol Acetate inhibits the reaction [[LHB protein co-treated with Guanylyl Imidodiphosphate] results in increased chemical synthesis of Cyclic AMP] (PMID 2153673)
- Tetradecanoylphorbol Acetate inhibits the reaction [LHB protein results in increased chemical synthesis of Cyclic AMP] (PMID 2153673)
- 2-(2-amino-3-methoxyphenyl)-4H-1-benzopyran-4-one inhibits the reaction [Tetradecanoylphorbol Acetate results in increased phosphorylation of and results in increased activity of MAPK1 protein] (PMID 11532878)
- bisindolylmaleimide I inhibits the reaction [Tetradecanoylphorbol Acetate results in increased phosphorylation of and results in increased activity of MAPK1 protein] (PMID 11687581)
- Colforsin promotes the reaction [Tetradecanoylphorbol Acetate results in increased phosphorylation of MAPK1 protein] (PMID 15385614)
- Go 6976 inhibits the reaction [Tetradecanoylphorbol Acetate results in increased activity of MAPK1 protein] (PMID 12720544)
- Pertussis Toxin inhibits the reaction [Tetradecanoylphorbol Acetate results in increased phosphorylation of MAPK1 protein] (PMID 22230296)
- Tetradecanoylphorbol Acetate inhibits the reaction [Dinoprost affects the localization of MAPK1 protein] (PMID 15654655)
- Tetradecanoylphorbol Acetate inhibits the reaction [Tetradecanoylphorbol Acetate results in increased phosphorylation of and results in increased activity of MAPK1 protein] (PMID 11687581)
- Tetradecanoylphorbol Acetate promotes the reaction [Colforsin results in increased phosphorylation of MAPK1 protein] (PMID 15385614)
- Tetradecanoylphorbol Acetate results in increased phosphorylation of and results in increased activity of MAPK1 protein (PMID 11532878, 11687581, 16877402)
- 2-(2-amino-3-methoxyphenyl)-4H-1-benzopyran-4-one inhibits the reaction [Tetradecanoylphorbol Acetate results in increased phosphorylation of and results in increased activity of MAPK3 protein] (PMID 11532878)
- bisindolylmaleimide I inhibits the reaction [Tetradecanoylphorbol Acetate results in increased phosphorylation of and results in increased activity of MAPK3 protein] (PMID 11687581)
- Go 6976 inhibits the reaction [Tetradecanoylphorbol Acetate results in increased activity of MAPK3 protein] (PMID 12720544)
- Pertussis Toxin inhibits the reaction [Tetradecanoylphorbol Acetate results in increased phosphorylation of MAPK3 protein] (PMID 22230296)
- Tetradecanoylphorbol Acetate inhibits the reaction [Dinoprost affects the localization of MAPK3 protein] (PMID 15654655)
- Tetradecanoylphorbol Acetate inhibits the reaction [Tetradecanoylphorbol Acetate results in increased phosphorylation of and results in increased activity of MAPK3 protein] (PMID 11687581)
- Tetradecanoylphorbol Acetate results in increased phosphorylation of and results in increased activity of MAPK3 protein (PMID 11532878, 11687581, 16877402)
- MAPK8IP1 protein inhibits the reaction [Tetradecanoylphorbol Acetate results in increased expression of NPPA mRNA] (PMID 11513749)
- ascofuranone inhibits the reaction [Tetradecanoylphorbol Acetate results in increased secretion of MMP9 protein] (PMID 17114644)
- [Lipopolysaccharides co-treated with Tetradecanoylphorbol Acetate] results in increased activity of MMP9 protein (PMID 14700523, 16647178)
- Quercetin inhibits the reaction [[Lipopolysaccharides co-treated with Tetradecanoylphorbol Acetate] results in increased activity of MMP9 protein] (PMID 14700523, 16647178)
- wogonin inhibits the reaction [[Lipopolysaccharides co-treated with Tetradecanoylphorbol Acetate] results in increased activity of MMP9 protein] (PMID 14700523)
- Resveratrol inhibits the reaction [Tetradecanoylphorbol Acetate results in increased expression of MUC5AC mRNA] (PMID 22213337)
- Resveratrol inhibits the reaction [Tetradecanoylphorbol Acetate results in increased expression of MUC5AC protein] (PMID 22213337)
- Tetradecanoylphorbol Acetate inhibits the reaction [NGF protein results in increased expression of NR4A1 mRNA] (PMID 2005087)
- [Lipopolysaccharides co-treated with Tetradecanoylphorbol Acetate] results in increased expression of NOS2 protein (PMID 14700523, 16647178)
- Quercetin inhibits the reaction [[Lipopolysaccharides co-treated with Tetradecanoylphorbol Acetate] results in increased expression of NOS2 protein] (PMID 14700523, 16647178)
- Tetradecanoylphorbol Acetate inhibits the reaction [ginsenoside Rg3 results in increased expression of NOS2 protein] (PMID 14534150)
- wogonin inhibits the reaction [[Lipopolysaccharides co-treated with Tetradecanoylphorbol Acetate] results in increased expression of NOS2 protein] (PMID 14700523)
- (+)-JQ1 compound inhibits the reaction [Tetradecanoylphorbol Acetate results in increased expression of NPPA protein] (PMID 23939492)
- Mifepristone inhibits the reaction [Tetradecanoylphorbol Acetate results in increased expression of NPPA mRNA] (PMID 16533503)
- Tetradecanoylphorbol Acetate inhibits the reaction [Dexamethasone results in increased expression of NR1I2 protein] (PMID 18473823)
- Tetradecanoylphorbol Acetate inhibits the reaction [Carbachol results in increased expression of NR4A1 mRNA] (PMID 2005087)
- Tetradecanoylphorbol Acetate inhibits the reaction [Histamine results in increased expression of NTF3 protein] (PMID 21276809)
- Tetradecanoylphorbol Acetate inhibits the reaction [imetit results in increased expression of NTF3 protein] (PMID 21276809)
- Tetradecanoylphorbol Acetate inhibits the reaction [methylhistaprodifen results in increased expression of NTF3 protein] (PMID 21276809)
- [Calcimycin co-treated with Tetradecanoylphorbol Acetate] promotes the reaction [PRL protein results in increased activity of OTC protein] (PMID 3097147)
- Calcimycin promotes the reaction [Tetradecanoylphorbol Acetate results in increased activity of OTC protein] (PMID 3097147)
- Cyclosporine inhibits the reaction [[Calcimycin co-treated with Tetradecanoylphorbol Acetate] promotes the reaction [PRL protein results in increased activity of OTC protein]] (PMID 3097147)
- Cyclosporine inhibits the reaction [Calcimycin promotes the reaction [Tetradecanoylphorbol Acetate results in increased activity of OTC protein]] (PMID 3097147)
- Cyclosporine inhibits the reaction [Tetradecanoylphorbol Acetate promotes the reaction [PRL protein results in increased activity of OTC protein]] (PMID 3097147)
- Cyclosporine promotes the reaction [Tetradecanoylphorbol Acetate results in increased activity of OTC protein] (PMID 3097147)
- didemnins inhibits the reaction [[Calcimycin co-treated with Tetradecanoylphorbol Acetate] promotes the reaction [PRL protein results in increased activity of OTC protein]] (PMID 3097147)
- didemnins inhibits the reaction [Calcimycin promotes the reaction [Tetradecanoylphorbol Acetate results in increased activity of OTC protein]] (PMID 3097147)
- didemnins inhibits the reaction [Tetradecanoylphorbol Acetate promotes the reaction [PRL protein results in increased activity of OTC protein]] (PMID 3097147)
- didemnins inhibits the reaction [Tetradecanoylphorbol Acetate results in increased activity of OTC protein] (PMID 3097147)
- Gossypol inhibits the reaction [Tetradecanoylphorbol Acetate results in increased activity of OTC protein] (PMID 3097147)
- Quercetin inhibits the reaction [Tetradecanoylphorbol Acetate results in increased activity of OTC protein] (PMID 3097147)
- Quinacrine inhibits the reaction [Tetradecanoylphorbol Acetate results in increased activity of OTC protein] (PMID 3097147)
- Tetradecanoylphorbol Acetate promotes the reaction [PRL protein results in increased activity of OTC protein] (PMID 3097147)
- Tetradecanoylphorbol Acetate inhibits the reaction [P2RY2 protein results in increased uptake of Calcium] (PMID 17003265)
- PAFAH1B1 protein promotes the reaction [Tetradecanoylphorbol Acetate results in increased secretion of Phosphatidylcholines] (PMID 12013527)
- Cycloheximide inhibits the reaction [Tetradecanoylphorbol Acetate results in increased expression of PENK mRNA] (PMID 11113530)
